L-methionine biosynthesis via de novo pathway in Cytophaga hutchinsonii (strain ATCC 33406 / DSM 1761 / CIP 103989 / NBRC 15051 / NCIMB 9469 / D465)

Class: Amino-acid biosynthesis

Sub-pathway: L-methionine from L-homocysteine (MetE route)
Step 1 of 1: 5-methyltetrahydropteroyltriglutamate--homocysteine methyltransferase, gene metE (CHU_3320), UniProt Q11PV4, EC 2.1.1.14
  5-methyltetrahydropteroyltri-L-glutamate + L-homocysteine = tetrahydropteroyltri-L-glutamate + L-methionine [RHEA:21196]
  Cofactors: Zn(2+)
  Function: Catalyzes the transfer of a methyl group from 5-methyltetrahydrofolate to homocysteine resulting in methionine formation.
  Evidence for the pathway: by sequence model
